A KEGG ortholog group

Name of this ortholog: 3-O-alpha-D-galactosyl-alpha-L-arabinofuranosidase
KEGG ortholog K25603
EC: 3.2.1.215
